4-Methylcyclohexa-3,5-diene-1,2-cis-diol-1-carboxylic acid (cpd04116) in ModelSEED biochemistry

formula C8H9O4, charge -1, mass 169.0; SMILES CC1=CC(O)C(O)(C(=O)[O-])C=C1; InChIKey KWQSYZVAOWYCNP-UHFFFAOYSA-M

Synonyms: cis-1,2-Dihydroxy-4-methylcyclohexa-3,5-diene-1-carboxylate; cis-1,2-dihydroxy-4-methylcyclohexa-3,5-diene-1-carboxylate

KEGG C06729; MetaCyc CIS-12-DIHYDROXY-ETCETERA-CARBOXYLATE; BiGG dh4mchc

Formed in:
- NADH + O2 + H+ + Toluate => NAD + 4-Methylcyclohexa-3,5-diene-1,2-cis-diol-1-carboxylic acid (rxn03602, EC 1.14.12.-)
- NADPH + O2 + H+ + Toluate => NADP + 4-Methylcyclohexa-3,5-diene-1,2-cis-diol-1-carboxylic acid (rxn03603, EC 1.14.12.-)
Consumed in:
- NAD + 4-Methylcyclohexa-3,5-diene-1,2-cis-diol-1-carboxylic acid => NADH + CO2 + 4-Methylcatechol (rxn03604, EC 1.3.1.67)
- NADP + 4-Methylcyclohexa-3,5-diene-1,2-cis-diol-1-carboxylic acid => NADPH + CO2 + 4-Methylcatechol (rxn03605, EC 1.3.1.67)
- 4-Methylcyclohexa-3,5-diene-1,2-cis-diol-1-carboxylic acid + NAD-P-OR-NOP <=> CO2 + 4-Methylcatechol + NADH-P-OR-NOP (rxn17222, EC 1.3.1.67)